beta-D-Galf-(1->5)-beta-D-Galf-Rha-GlcNAc-P-P-C50 (cpd23200) in ModelSEED biochemistry

formula C76H125NO26P2, charge -2, mass 1531.0; SMILES CC(=O)N[C@H]1[C@@H](OP(=O)([O-])OP(=O)([O-])OC/C=C(/C)CC/C=C(/C)CC/C=C(/C)CC/C=C(/C)CC/C=C(/C)CC/C=C(/C)CC/C=C(/C)CC/C=C(/C)CC/C=C(\C)CCC=C(C)C)O[C@H](CO)[C@@H](O)[C@@H]1O[C@@H]1O[C@@H](C)[C@H](O[C@@H]2O[C@@H]([C@@H](CO)O[C@@H]3O[C@@H]([C@H](O)CO)[C@H](O)[C@H]3O)[C@H](O)[C@H]2O)[C@@H](O)[C@H]1O; InChIKey RUVOVZNNKIXXAL-ZVNAIUDSSA-L

Synonyms: beta-D-Galf-(1->5)-beta-D-Galf-rhamnosyl-N-acetyl-glucosaminyl-decaprenyl diphosphate; beta-D-Galf-(1->5)-beta-D-Galf-rhamnosyl-N-acetylglucosaminyl-decaprenyl diphosphate; beta-D-galactofuranosyl-(1->5)-beta-D-galactofuranosyl-(1->4)-6-deoxy-alpha-L-mannopyranosyl-(1->3)-2-acetamido-1-O-{[({[(2Z,6Z,10Z,14Z,18Z,22Z,26Z,30Z,34E)-3,7,11,15,19,23,27,31,35,39-decamethyltetraconta-2,6,10,14,18,22,26,30,34,38-decaen-1-yl]oxy}phosphinato)oxy]phosphinato}-2-deoxy-alpha-D-glucopyranose; beta-D-galactofuranosyl-(1->5)-beta-D-galactofuranosyl-(1->4)-alpha-L-rhamnopyranosyl-(1->3)-2-acetamido-1-O-{[({[(2Z,6Z,10Z,14Z,18Z,22Z,26Z,30Z,34E)-3,7,11,15,19,23,27,31,35,39-decamethyltetraconta-2,6,10,14,18,22,26,30,34,38-decaen-1-yl]oxy}phosphinato)oxy]phosphinato}-2-deoxy-alpha-D-glucopyranose; beta-D-galactofuranosyl-(1->5)-beta-D-galactofuranosyl-(1->4)-alpha-L-rhamnopyranosyl-(1->3)-2-acetamido-2-deoxy-alpha-D-glucopyranosyl-1-diphospho-trans,octacis-decaprenol(2-); beta-D-galactofuranosyl-(1->5)-beta-D-galactofuranosyl-(1->4)-alpha-L-rhamnopyranosyl-(1->3)-N-acetyl-alpha-D-glucosaminyl-diphospho-trans,octacis-decaprenol; beta-D-galactofuranosyl-(1->5)-beta-D-galactofuranosyl-(1->4)-alpha-L-rhamnosyl-(1->3)-N-acetyl-alpha-D-glucosaminyl-diphospho-trans,octa-cis-decaprenol

MetaCyc CPD-12030; ChEBI 67210

Formed in:
- UDP-D-galacto-1,4-furanose + beta-D-Galf-Rha-GlcNAc-P-P-C50 <=> UDP + H+ + beta-D-Galf-(1->5)-beta-D-Galf-Rha-GlcNAc-P-P-C50 (rxn21375, EC 2.4.1.-)
- 2 UDP-D-galacto-1,4-furanose + Rha-GlcNAc-P-P-C50 <=> 2 UDP + 2 H+ + beta-D-Galf-(1->5)-beta-D-Galf-Rha-GlcNAc-P-P-C50 (rxn40972, EC 2.4.1.287)
Consumed in:
- 28 UDP-D-galacto-1,4-furanose + beta-D-Galf-(1->5)-beta-D-Galf-Rha-GlcNAc-P-P-C50 <=> 28 UDP + 28 H+ + (Galf)30-Rha-GlcNAc-P-P-C50 (rxn46297, EC 2.4.1.288)
- 28 UDP-D-galacto-1,4-furanose + beta-D-Galf-(1->5)-beta-D-Galf-Rha-GlcNAc-P-P-C50 => 28 UDP + 28 H+ + [beta-D-galactofuranosyl-(1->5)-beta-D-galactofuranosyl-(1->6)]14-beta-D-galactofuranosyl-(1->5)-beta-D-galactofuranosyl-(1->4)-alpha-L-rhamnopyranosyl-(1->3)-N-acetyl-alpha-D-glucosaminyl-diphospho-trans,octa-cis-decaprenol (rxn50277)